Organism: Bos taurus
Type: enzyme
General function: Signal transduction mechanisms
Specific function: Regulatory subunit of the cAMP-dependent protein kinases involved in cAMP signaling in cells. Type II regulatory chains mediate membrane association by binding to anchoring proteins, including the MAP2 kinase.

Associated metabolites:
Cyclic AMP

Protein: cAMP-dependent protein kinase type II-beta regulatory subunit (gene PRKAR2B, UniProt P31322, BMDBP00810)